# Fenarimol
KEGG compound C11226

Properties
- Formula: C17H12Cl2N2O
- Exact mass: 330.0327
- Mol weight: 331.19

Classification
- Pesticides > Pesticides > Fungicides > Pyrimidine fungicides

Cross-references
- CAS: 60168-88-9
- PubChem: 13405
- ChEBI: 4998
- J-GLOBAL: J18.180C
